Pathway figure: Signal transducer and activator of transcription (STAT)1 and STAT3 pathways in the inflammatory response
Paper: Phytochemicals as Anti-Inflammatory Agents in Animal Models of Prevalent Inflammatory Diseases. Seong Ah Shin, et al. Molecules. 2020 Dec;25(24):5932. PMC7765227, F3
Automatic matches of the figure's words to Homo sapiens gene names (unchecked): STAT1, STAT3, CCL5, IRF7, UBA7, PIM1, SOCS1

Caption: Signal transducer and activator of transcription (STAT)1 and STAT3 pathways in the inflammatory response. STAT signaling is activated by cytokines (IL-6, IL-11, and IFN-γ). Canonically, ligand binding to receptors triggers Janus kinase (JAK) phosphorylation and, subsequently, STATs, followed by STAT dimerization. The dimers translocate to the nucleus, where it drives transcription of target genes involved in inflammation. The signaling steps that are affected by phytochemicals in the STAT1/3 pathway axis are presented.
